SS18L1 (synovial sarcoma translocation gene on chromosome 18-like 1)
Signalling relations curated in SPIKE. Organism: Homo sapiens.

- Interacts with: SF3B4 (IP) [PMID 16189514]; RFX6 (IP) [PMID 16189514]